sult6b1 (ZFIN:ZDB-GENE-050417-228)
GO-CAM causal activity model. Organism: Danio rerio.

Annotated activities:
- sult6b1 acts causally upstream of or within cellular response to xenobiotic stimulus [PMID 18618001]
- sult6b1 has sulfotransferase activity [PMID 12507510]